Kinetic measurements of one enzymatic reaction
Archaeoglobus fulgidus: fructose-bisphosphatase (EC 3.1.3.11).
  forward direction; pH 8, 85 °C; kcat 2.7 ± 0.1 s^-1
Archaeoglobus fulgidus: fructose-bisphosphatase (EC 3.1.3.11), suhB (O30298). Source: NADP(H) phosphatase activities of archaeal inositol monophosphatase and eubacterial 3'-phosphoadenosine 5'-phosphate phosphatase (PMID 17616624).
  forward direction; rate law Michaelis-Menten; recombinant; pH 8.5, 85 °C; kcat/Km(Fructose 1,6-bisphosphate) 2.59e+05 ± 9.8e+04 M^-1 s^-1, Km(Fructose 1,6-bisphosphate) 9e-05 ± 3e-05 M, kcat 23.8 ± 4.3 s^-1
  forward direction; inhibited by LiCl
Bacillus subtilis: fructose-bisphosphatase (EC 3.1.3.11), glpX (Q03224). Source: The Bacillus subtilis ywjI (glpX) gene encodes a class II fructose-1,6-bisphosphatase, functionally equivalent to the class III Fbp enzyme (PMID 19270101).
  forward direction
  values for mutant YwjI, pH 7.7, 22.0 °C: Km(Fructose 1,6-bisphosphate) 2e-05 M
Corynebacterium glutamicum: fructose-bisphosphatase (EC 3.1.3.11), glpX (Q6M6E7). Source: Fructose-1,6-bisphosphatase from Corynebacterium glutamicum: expression and deletion of the fbp gene and biochemical characterization of the enzyme (PMID 12904832).
  forward direction; cofactor Mn2+; rate law Michaelis-Menten; recombinant; pH 7.7, 30 °C; kcat/Km(Fructose 1,6-bisphosphate) 2.36e+05 M^-1 s^-1, concentration(Fructose 1,6-bisphosphate) 0 to 0.00075 M, kcat 3.2 s^-1, Km(Fructose 1,6-bisphosphate) 1.4e-05 ± 5e-07 M, Vmax 9e-05 ± 3.333e-06 mol s^-1 g^-1, concentration(Mn2+) 0.002 M
  forward direction; cofactor Mn2+; rate law Michaelis-Menten; pH 7.7, 30 °C; Km(Fructose 1,6-bisphosphate) 1.4e-05 M, concentration(Fructose 1,6-bisphosphate) 0 to 0.00075 M, concentration(Mn2+) 0.002 M
  forward direction; inhibited by LiCl; cofactor Mn2+
  forward direction; inhibited by AMP; cofactor Mn2+; rate law Mixed inhibition; recombinant; pH 7.7, 30 °C; concentration(Mn2+) 0.002 M, concentration(Fructose 1,6-bisphosphate) 0.00075 M, concentration(AMP) 0.001 M, Ki(AMP) 9e-05 M
  forward direction; inhibited by Phosphoenolpyruvate; cofactor Mn2+
  forward direction; inhibited by UDP; cofactor Mn2+; rate law Mixed inhibition; recombinant; pH 7.7, 30 °C; concentration(Fructose 1,6-bisphosphate) 0.00075 M, concentration(Mn2+) 0.002 M, concentration(UDP) 0.001 M, Ki(UDP) 0.005 M
  forward direction; cofactor Mn2+
  forward direction; inhibited by Fructose 1-phosphate; cofactor Mn2+
  forward direction; inhibited by Fructose 2,6-bisphosphate; cofactor Mn2+
Escherichia coli: fructose-bisphosphatase (EC 3.1.3.11).
  forward direction; pH 8, 37 °C; kcat 0 to 0.005 s^-1
Escherichia coli: fructose-bisphosphatase (EC 3.1.3.11), fbp (P0A993). Source: Structures of mammalian and bacterial fructose-1,6-bisphosphatase reveal the basis for synergism in AMP/fructose 2,6-bisphosphate inhibition (PMID 17933867).
  forward direction; inhibited by AMP, Fructose 2,6-bisphosphate; cofactor Magnesium chloride; rate law Hill Cooperativity; recombinant; pH 7.5, 22 °C; concentration(Fructose 1,6-bisphosphate) 4e-05 M, concentration(unknown compound) 4.375e-07 ± 2.917e-08 katal l^-1, Hill coefficient(AMP) 1 ± 0.2, concentration(Fructose 2,6-bisphosphate) 0 to 8e-06 M, concentration(AMP) 0 to 5e-06 M, concentration(Magnesium chloride) 0.01 M
  forward direction; inhibited by AMP, Fructose 2,6-bisphosphate; cofactor Magnesium chloride; rate law Hill Cooperativity; recombinant; pH 7.5, 22 °C; Hill coefficient(AMP) 1.7 ± 0.2, concentration(Fructose 2,6-bisphosphate) 0 to 8e-06 M, concentration(AMP) 0 to 3e-05 M, concentration(Fructose 1,6-bisphosphate) 4e-05 M, concentration(Magnesium chloride) 0.01 M, concentration(unknown compound) 4.375e-07 ± 2.917e-08 katal l^-1
Escherichia coli: fructose-bisphosphatase (EC 3.1.3.11), glpX (P0A9C9). Source: Purification and characterization of glpX-encoded fructose 1, 6-bisphosphatase, a new enzyme of the glycerol 3-phosphate regulon of Escherichia coli (PMID 10986273).
  forward direction; cofactor Mn2+; rate law Michaelis-Menten; recombinant; pH 7.7, 22 °C; concentration(unknown compound) 0.008 mg/ml, concentration(Fructose 1,6-bisphosphate) 0 to 0.00025 M, Vmax 5.5e-05 mol s^-1 g^-1, concentration(Mn2+) 0.001 M, Km(Fructose 1,6-bisphosphate) 3.5e-05 M
  forward direction; inhibited by Fructose 1-phosphate; cofactor Mn2+; rate law Competitive inhibition; recombinant; pH 7.7, 22 °C; concentration(Mn2+) 0.001 M, Ki(Fructose 1-phosphate) 0.001 M, concentration(unknown compound) 0.008 mg/ml
  forward direction; cofactor Mn2+; rate law Competitive product inhibition; recombinant; pH 7.7, 22 °C; Ki(Phosphate) 0.00035 M, concentration(Mn2+) 0.001 M, concentration(unknown compound) 0.008 mg/ml
  forward direction; inhibited by ADP; cofactor Mn2+; IC50(ADP) 0.00125 M, concentration(Mn2+) 0.00225 M, concentration(Enzyme) 0.008 mg/ml, concentration(Fructose 1,6-bisphosphate) 5e-05 M
Escherichia coli: fructose-bisphosphatase (EC 3.1.3.11), cysQ (P22255). Source: NADP(H) phosphatase activities of archaeal inositol monophosphatase and eubacterial 3'-phosphoadenosine 5'-phosphate phosphatase (PMID 17616624).
  forward direction; rate law Michaelis-Menten; recombinant; pH 8, 37 °C; kcat/Km(Fructose 1,6-bisphosphate) 940 ± 260 M^-1 s^-1, kcat 1.1 ± 0.3 s^-1, Km(Fructose 1,6-bisphosphate) 0.00117 ± 8e-05 M
  forward direction; inhibited by LiCl
Homo sapiens: fructose-bisphosphatase (EC 3.1.3.11), FBP2 (O00757). Source: Characterization of human fructose-1,6-bisphosphatase in control and deficient tissues (PMID 1964188).
  forward direction; tissue muscle; inhibited by AMP; cofactor Mg2+; rate law Inhibition; pH 7.5, 37 °C; Hill coefficient(AMP) 2.4, concentration(unknown compound) 8.333e-08 katal l^-1, concentration(Mg2+) 0.001 M, concentration(Fructose 1,6-bisphosphate) 2e-05 M, IC50(AMP) 2.8e-07 M
  forward direction; tissue muscle; inhibited by Fructose 2,6-bisphosphate; cofactor Mg2+
Homo sapiens: fructose-bisphosphatase (EC 3.1.3.11), FBP1 (P09467). Source: Construction of chimeric cytosolic fructose-1,6-bisphosphatases by insertion of a chloroplastic redox regulatory cluster (PMID 15352380).
  forward direction; inhibited by AMP
  forward direction; inhibited by Fructose 2,6-bisphosphate
Homo sapiens: fructose-bisphosphatase (EC 3.1.3.11), FBP1 (P09467). Source: Characterization of human fructose-1,6-bisphosphatase in control and deficient tissues (PMID 1964188).
  forward direction; tissue liver; inhibited by AMP; cofactor Mg2+; rate law Michaelis-Menten; pH 7.5, 37 °C; Km(Fructose 1,6-bisphosphate) 3.4e-06 ± 1.4e-06 M, concentration(unknown compound) 8.333e-08 katal l^-1, concentration(Mg2+) 0.001 M, concentration(Fructose 1,6-bisphosphate) 0 to 2e-05 M
  forward direction; tissue liver; cofactor Mg2+; rate law Michaelis-Menten; pH 9.5, 37 °C; Km(Fructose 1,6-bisphosphate) 2e-06 M, concentration(Fructose 1,6-bisphosphate) 0 to 2e-05 M, concentration(unknown compound) 8.333e-08 katal l^-1, concentration(Mg2+) 0.001 M
  forward direction; tissue liver; cofactor Mg2+; rate law Michaelis-Menten; pH 7.5, 37 °C; Km(Fructose 1,6-bisphosphate) 1.25e-06 M, concentration(Mg2+) 0.001 M, concentration(unknown compound) 8.333e-08 katal l^-1, concentration(Fructose 1,6-bisphosphate) 0 to 2e-05 M
  forward direction; tissue liver; inhibited by AMP; cofactor Mg2+; rate law Inhibition; pH 7.5, 37 °C; IC50(AMP) 8e-06 M, concentration(unknown compound) 8.333e-08 katal l^-1, Hill coefficient(AMP) 2.4, concentration(Fructose 1,6-bisphosphate) 2e-05 M, concentration(Mg2+) 0.001 M
  forward direction; tissue liver; inhibited by AMP; cofactor Mg2+; rate law Inhibition; pH 9.5, 37 °C; IC50(AMP) 1.7e-05 M, concentration(unknown compound) 8.333e-08 katal l^-1, concentration(Mg2+) 0.001 M, Hill coefficient(AMP) 2.35, concentration(Fructose 1,6-bisphosphate) 2e-05 M
  forward direction; tissue liver; inhibited by Fructose 2,6-bisphosphate; cofactor Mg2+
Homo sapiens: N-acylneuraminate-9-phosphatase (EC 3.1.3.29), NANP (Q8TBE9). Source: Identification of the sequence encoding N-acetylneuraminate-9-phosphate phosphatase (PMID 16237198).
  forward direction; recombinant; pH 7.4, 37 °C; Vmax 0.0001017 mol s^-1 g^-1, concentration(Fructose 1,6-bisphosphate) 0 to 0.005 M, Km(Fructose 1,6-bisphosphate) 0.0192 M, kcat/Km(Fructose 1,6-bisphosphate) 2600 M^-1 s^-1
Homo sapiens: pseudouridine 5'-phosphatase (EC 3.1.3.96), PUDP (Q08623). Source: HDHD1, which is often deleted in X-linked ichthyosis, encodes a pseudouridine-5'-phosphatase (PMID 20722631).
  forward direction; tissue brain; cofactor Mg2+; recombinant; 30 °C; concentration(Mg2+) 0.001 M, kcat 1.09 s^-1, Km(Fructose 1,6-bisphosphate) 0.0059 M, kcat/Km(Fructose 1,6-bisphosphate) 186 M^-1 s^-1
Methanocaldococcus jannaschii: Phosphoric monoester hydrolases (EC 3.1.3), MJ0917 (Q58327). Source: MJ0917 in archaeon Methanococcus jannaschii is a novel NADP phosphatase/NAD kinase (PMID 16192277).
  forward direction; cofactor Mg2+; rate law Hill Cooperativity; recombinant; pH 8.5, 85 °C; kcat/S_half(Fructose 1,6-bisphosphate) 2.108e+06 M^-1 s^-1, Vmax 0.003533 ± 8.167e-05 mol s^-1 g^-1, concentration(Mg2+) 0.02 M, concentration(Fructose 1,6-bisphosphate) 0 to 0.001 M, S_half(Fructose 1,6-bisphosphate) 0.00043 ± 1e-05 M, kcat 906 ± 21 s^-1, Hill coefficient(Fructose 1,6-bisphosphate) 2.16 ± 0.03
  forward direction; inhibited by LiCl; cofactor Mg2+
  forward direction; inhibited by NaCl; cofactor Mg2+
Methanocaldococcus jannaschii: fructose-bisphosphatase (EC 3.1.3.11).
  forward direction; pH 8, 85 °C; kcat 7 ± 0.4 s^-1, Km(Fructose 6-phosphate) 3.8e-05 ± 9e-06 M
  forward direction; pH 8, 50 °C; kcat 2.7 ± 0.2 s^-1
Methanocaldococcus jannaschii: fructose-bisphosphatase (EC 3.1.3.11), suhB (Q57573). Source: NADP(H) phosphatase activities of archaeal inositol monophosphatase and eubacterial 3'-phosphoadenosine 5'-phosphate phosphatase (PMID 17616624).
  forward direction; rate law Michaelis-Menten; recombinant; pH 8.5, 85 °C; Km(Fructose 1,6-bisphosphate) 0.00073 ± 3e-05 M, kcat 8.4 ± 0 s^-1, kcat/Km(Fructose 1,6-bisphosphate) 1.16e+04 ± 500 M^-1 s^-1
Mustela vison: fructose-bisphosphatase (EC 3.1.3.11). Source: Activities of carbohydrate and amino acid metabolizing enzymes from liver of mink (Mustela vison) and preliminary observations on steady state kinetics of the enzymes (PMID 7584847).
  forward direction; tissue liver
Mycobacterium tuberculosis: fructose-bisphosphatase (EC 3.1.3.11), glpX (P9WN21). Source: The Mycobacterium tuberculosis Rv1099c gene encodes a GlpX-like class II fructose 1,6-bisphosphatase (PMID 15470127).
  forward direction; recombinant; pH 8, 37 °C; concentration(Fructose 1,6-bisphosphate) 3e-06 to 0.002 M, Km(Fructose 1,6-bisphosphate) 1.5e-05 M
  forward direction; inhibited by Li+
Oryctolagus cuniculus: fructose-bisphosphatase (EC 3.1.3.11), FBP1 (P00637). Source: Glu 69 is essential for the high sensitivity of muscle fructose-1,6-bisphosphatase inhibition by calcium ions (PMID 17350621).
  forward direction; tissue liver; recombinant; pH 7.5, 37 °C; Km(Fructose 1,6-bisphosphate) 2.7e-06 ± 2e-07 M
  forward direction; tissue liver; inhibited by AMP
  forward direction; tissue liver; inhibited by Ca2+; rate law Inhibition; recombinant; pH 7.5, 37 °C; Hill coefficient(Ca2+) 2, concentration(Ca2+) 1e-08 to 0.001 M, IC50(Ca2+) 0.00083 ± 0.00015 M
  forward direction; tissue liver; activated by Mg2+; rate law Activation; recombinant; pH 7.5, 37 °C; Activation constant(Mg2+) 0.000188 ± 2.7e-05 M, concentration(Mg2+) 0 to 0.002 M, Hill coefficient(Mg2+) 1.8
  forward direction; tissue liver
  forward direction; tissue liver; inhibited by Ca2+
  forward direction; tissue liver; activated by Mg2+
  forward direction; tissue liver; inhibited by Fructose 2,6-bisphosphate; rate law Competitive inhibition; recombinant; pH 7.5, 37 °C; Ki(Fructose 2,6-bisphosphate) 2.5e-07 ± 2e-08 M
  forward direction; tissue liver; inhibited by Fructose 2,6-bisphosphate
Oryctolagus cuniculus: fructose-bisphosphatase (EC 3.1.3.11), FBP2 (Q9N0J6). Source: Glu 69 is essential for the high sensitivity of muscle fructose-1,6-bisphosphatase inhibition by calcium ions (PMID 17350621).
  forward direction; tissue muscle; pH 7.5, 37 °C; Km(Fructose 1,6-bisphosphate) 2.1e-06 ± 2e-07 M
  forward direction; tissue muscle; inhibited by AMP
  forward direction; tissue muscle; inhibited by Ca2+; rate law Inhibition; pH 7.5, 37 °C; IC50(Ca2+) 7.4e-07 ± 5e-08 M, Hill coefficient(Ca2+) 1.6, concentration(Ca2+) 1e-08 to 0.001 M
  forward direction; tissue muscle; activated by Mg2+; rate law Activation; pH 7.5, 37 °C; Activation constant(Mg2+) 0.000162 ± 5.1e-05 M, concentration(Mg2+) 0 to 0.002 M, Hill coefficient(Mg2+) 2.1
  forward direction; tissue muscle; pH 7.5, 37 °C; Km(Fructose 1,6-bisphosphate) 2.5e-06 ± 3e-07 M
  forward direction; tissue muscle; inhibited by Ca2+; rate law Inhibition; pH 7.5, 37 °C; concentration(Ca2+) 1e-08 to 0.001 M, IC50(Ca2+) 0.000247 ± 0.000107 M, Hill coefficient(Ca2+) 0.2
  forward direction; tissue muscle; activated by Mg2+; rate law Activation; pH 7.5, 37 °C; concentration(Mg2+) 0 to 0.002 M, Activation constant(Mg2+) 0.000291 ± 8.2e-05 M, Hill coefficient(Mg2+) 1.6
  forward direction; tissue muscle; pH 7.5, 37 °C; Km(Fructose 1,6-bisphosphate) 2e-06 ± 2e-07 M
  forward direction; tissue muscle; activated by Mg2+; rate law Activation; pH 7.5, 37 °C; Activation constant(Mg2+) 0.00035 ± 7.4e-05 M, Hill coefficient(Mg2+) 1.4, concentration(Mg2+) 0 to 0.002 M
  forward direction; tissue muscle; pH 7.5, 37 °C; Km(Fructose 1,6-bisphosphate) 2.9e-06 ± 1e-07 M
  forward direction; tissue muscle; activated by Mg2+; rate law Activation; pH 7.5, 37 °C; Activation constant(Mg2+) 0.000213 ± 6.5e-05 M, Hill coefficient(Mg2+) 1.7, concentration(Mg2+) 0 to 0.002 M
  forward direction; tissue muscle; recombinant; pH 7.5, 37 °C; Km(Fructose 1,6-bisphosphate) 2.6e-06 ± 2e-07 M
  forward direction; tissue muscle; inhibited by Ca2+; rate law Inhibition; recombinant; pH 7.5, 37 °C; IC50(Ca2+) 2e-06 ± 3e-07 M, Hill coefficient(Ca2+) 1.7, concentration(Ca2+) 1e-08 to 0.001 M
  forward direction; tissue muscle; activated by Mg2+; rate law Activation; recombinant; pH 7.5, 37 °C; Hill coefficient(Mg2+) 2.2, concentration(Mg2+) 0 to 0.002 M, Activation constant(Mg2+) 0.000154 ± 3.3e-05 M
  forward direction; tissue muscle
  forward direction; tissue muscle; activated by Mg2+
  forward direction; tissue muscle; inhibited by Fructose 2,6-bisphosphate; rate law Competitive inhibition; pH 7.5, 37 °C; Ki(Fructose 2,6-bisphosphate) 2.3e-07 ± 3e-08 M
  forward direction; tissue muscle; inhibited by Fructose 2,6-bisphosphate; rate law Competitive inhibition; pH 7.5, 37 °C; Ki(Fructose 2,6-bisphosphate) 1.9e-07 ± 2e-08 M
  forward direction; tissue muscle; inhibited by Fructose 2,6-bisphosphate; rate law Competitive inhibition; pH 7.5, 37 °C; Ki(Fructose 2,6-bisphosphate) 1.3e-07 ± 2e-08 M
  forward direction; tissue muscle; inhibited by Fructose 2,6-bisphosphate; rate law Competitive inhibition; pH 7.5, 37 °C; Ki(Fructose 2,6-bisphosphate) 2e-07 ± 2e-08 M
  forward direction; tissue muscle; inhibited by Fructose 2,6-bisphosphate; rate law Competitive inhibition; recombinant; pH 7.5, 37 °C; Ki(Fructose 2,6-bisphosphate) 2e-07 ± 3e-08 M
  forward direction; tissue muscle; inhibited by Fructose 2,6-bisphosphate
Pisum sativum: fructose-bisphosphatase (EC 3.1.3.11), FBP (P46275). Source: Construction of chimeric cytosolic fructose-1,6-bisphosphatases by insertion of a chloroplastic redox regulatory cluster (PMID 15352380).
  forward direction; inhibited by AMP
  forward direction; inhibited by Fructose 2,6-bisphosphate
  forward direction
  values for mutant chimeric HL1: NH2-half from Homo sapiens (P09467), COOH-half from Pisum sativum, pH 7.5, 25.0 °C: Km(Fructose 1,6-bisphosphate) 4e-05 M
  values for mutant chimeric HL2: NH2- and COOH-half from Homo sapiens (P09467), 170 loop from Pisum sativum, pH 7.5, 25.0 °C: Km(Fructose 1,6-bisphosphate) 4e-05 M
  values for mutant chimeric BV1: NH2-half from Beta vulgaris (Q42649), COOH-half from Pisum sativum, pH 7.5, 25.0 °C: Km(Fructose 1,6-bisphosphate) 4e-05 M
  values for mutant chimeric BV2: NH2- and COOH-half from Beta vulgaris (Q42649), 170 loop from Pisum sativum, pH 8.0, 25.0 °C: Km(Fructose 1,6-bisphosphate) 4e-05 M
Spinacia oleracea: fructose-bisphosphatase (EC 3.1.3.11), P14766. Source: A special fructose bisphosphate functions as a cytoplasmic regulatory metabolite in green leaves (PMID 16593209).
  forward direction; tissue leaf; rate law Michaelis-Menten; pH 7.5; Km(Fructose 1,6-bisphosphate) 5e-06 M, concentration(Fructose 1,6-bisphosphate) 0 to 2.5e-05 M
  forward direction; tissue leaf; inhibited by Fructose 2,6-bisphosphate; rate law Competitive inhibition; pH 7.5; Ki(Fructose 2,6-bisphosphate) 1.3e-07 M, concentration(Fructose 2,6-bisphosphate) 0 to 8e-07 M, concentration(Fructose 1,6-bisphosphate) 0 to 0.0001 M
  forward direction; tissue leaf; inhibited by AMP
Spinacia oleracea: sedoheptulose-bisphosphatase (EC 3.1.3.37), O20252. Source: pH and kinetic studies of chloroplast sedoheptulose-1,7-bisphosphatase from spinach (Spinacia oleracea) (PMID 2844169).
  forward direction; cofactor Mg2+; rate law Michaelis-Menten; pH 8.8, 30 °C; concentration(Fructose 1,6-bisphosphate) 0 to 0.0006 M, concentration(Mg2+) 0.01 M, kcat/Km(Fructose 1,6-bisphosphate) 700 M^-1 s^-1, Km(Fructose 1,6-bisphosphate) 0.0006 M, kcat 0.42 s^-1
  forward direction; cofactor Mg2+; rate law Michaelis-Menten; pH 8.8, 30 °C; kcat/Km(Fructose 1,6-bisphosphate) 5.5e+04 M^-1 s^-1, Km(Fructose 1,6-bisphosphate) 0.00038 M, kcat 21 s^-1, concentration(Mg2+) 0 to 0.01 M, concentration(Fructose 1,6-bisphosphate) 0 to 0.002 M
  forward direction; inhibited by Fructose 2,6-bisphosphate; cofactor Mg2+; rate law Competitive inhibition; pH 8.2, 30 °C; concentration(Mg2+) 0.01 M, concentration(Fructose 1,6-bisphosphate) 0.00022 to 0.00071 M, concentration(Fructose 2,6-bisphosphate) 0 to 0.006 M, concentration(unknown compound) 3e-09 M, Ki(Fructose 2,6-bisphosphate) 0.0023 M
Sus scrofa: fructose-bisphosphatase (EC 3.1.3.11).
  forward direction; rate law Hill Cooperativity; recombinant; pH 7.5, 22 °C; Hill coefficient(AMP) 1.9 ± 0.2, concentration(unknown compound) 3.5e-07 katal l^-1, concentration(AMP) 0 to 1.6e-05 M, concentration(Fructose 1,6-bisphosphate) 2e-05 M, concentration(Fructose 2,6-bisphosphate) 0 to 5e-07 M, concentration(Magnesium chloride) 0.005 M
  forward direction; rate law Hill Cooperativity; recombinant; pH 7.5, 22 °C; concentration(unknown compound) 3.5e-07 katal l^-1, concentration(AMP) 0 to 1.6e-05 M, concentration(Magnesium chloride) 0.005 M, Hill coefficient(AMP) 1.3 ± 0.1, concentration(Fructose 1,6-bisphosphate) 2e-05 M, concentration(Fructose 2,6-bisphosphate) 2.5e-05 M, Kd(Fructose 2,6-bisphosphate) 3.6e-07 ± 4e-08 M
  forward direction; recombinant; pH 7.5, 22 °C; kcat 22 ± 1 s^-1
  forward direction; rate law Inhibition; recombinant; pH 7.5, 22 °C; IC50(OC252) 6.3e-07 ± 4e-08 M, concentration(AMP) 1.5e-06 M, concentration(Fructose 1,6-bisphosphate) 2e-05 M, concentration(Mg2+) 0.0005 M, Hill coefficient(OC252) 1.6 ± 0.1, concentration(OC252) 0 to 1e-05 M
  forward direction; rate law Inhibition; recombinant; pH 7.5, 22 °C; concentration(Fructose 1,6-bisphosphate) 2e-05 M, concentration(Mg2+) 0.0005 M, IC50(OC252) 4.8e-07 ± 1e-08 M, concentration(Fructose 2,6-bisphosphate) 4.5e-07 M, concentration(OC252) 0 to 1e-05 M, Hill coefficient(OC252) 1.7 ± 0.1
  forward direction; rate law Noncompetitive inhibition; recombinant; pH 7.5, 22 °C; Ki(OC252) 2.5e-11 ± 2e-12 M^2, Km(Mg2+) 3.8e-07 ± 2e-08 M^2, Ki(OC252) 7.6e-06 ± 1e-06 M, concentration(Mg2+) 0.0001 to 0.005 M, concentration(Fructose 1,6-bisphosphate) 2e-05 M, concentration(OC252) 0 to 6e-06 M, Ki(OC252) 3.65e-12 ± 6e-13 M^2
Sus scrofa: fructose-bisphosphatase (EC 3.1.3.11), FBP1 (P00636). Source: Tryptophan Fluorescence Reveals the Conformational State of a Dynamic Loop in Recombinant Porcine Fructose-1,6-bisphosphatase (PMID 10998248).
  forward direction; activated by Mg2+; recombinant; pH 9.5, 25 °C; Km(Fructose 1,6-bisphosphate) 1.75e-06 ± 8e-08 M, Hill coefficient(Fructose 1,6-bisphosphate) 1.9, concentration(unknown compound) 2e-07 to 5e-07 M, kcat 22 ± 0.1 s^-1, Activation constant(Mg2+) 6.7e-07 ± 4e-08 M^2
  forward direction; activated by Mg2+; Km(Fructose 1,6-bisphosphate) 3.39e-06 ± 9e-08 M, kcat 24 ± 0.07 s^-1, Hill coefficient(Fructose 1,6-bisphosphate) 1.9 ± 0.1, concentration(Enzyme) 2e-07 to 5e-07 M, Activation constant(Mg2+) 5.3e-07 ± 6e-08 M^2
  forward direction; activated by Mg2+; inhibited by Fructose 2,6-bisphosphate; rate law Inhibition; recombinant; pH 9.5, 25 °C; concentration(unknown compound) 2e-07 to 5e-07 M, Ki(Fructose 2,6-bisphosphate) 2.64e-07 ± 5e-09 M
  forward direction; activated by Mg2+; inhibited by AMP; rate law Inhibition; recombinant; pH 9.5, 25 °C; IC50(AMP) 1.61e-06 ± 5e-08 M, Hill coefficient(AMP) 2, concentration(unknown compound) 2e-07 to 5e-07 M, concentration(Fructose 1,6-bisphosphate) 2e-05 M
  forward direction; activated by Mg2+; inhibited by Fructose 2,6-bisphosphate; Ki(Fructose 2,6-bisphosphate) 8.4e-07 ± 5e-08 M, concentration(Enzyme) 2e-07 to 5e-07 M
  forward direction; activated by Mg2+; inhibited by AMP; IC50(AMP) 8.5e-06 ± 4e-07 M, Hill coefficient(AMP) 2, concentration(Fructose 1,6-bisphosphate) 2e-05 M, concentration(Enzyme) 2e-07 to 5e-07 M
  forward direction; activated by Mg2+; inhibited by AMP; concentration(Enzyme) 2e-07 to 5e-07 M, Hill coefficient(AMP) 2, IC50(AMP) 2.2e-05 M, concentration(Fructose 1,6-bisphosphate) 2e-05 M, concentration(Mg2+) 0.005 M
  reverse direction; activated by Zn2+; inhibited by AMP; concentration(Fructose 6-phosphate) 0.005 M, Kd(AMP) 1.6e-05 M, concentration(Phosphate) 0.005 M, concentration(AMP) 0 to 0.0002 M, concentration(Enzyme) 2e-07 to 5e-07 M, Hill coefficient(AMP) 2.1, concentration(Zn2+) 5e-05 M
Sus scrofa: fructose-bisphosphatase (EC 3.1.3.11), FBP1 (P00636). Source: Inhibition of fructose-1,6-bisphosphatase by a new class of allosteric effectors (PMID 14530289).
  forward direction; inhibited by OC252; cofactor Mg2+; rate law Inhibition; recombinant; pH 7.5, 22 °C; concentration(OC252) 0 to 1e-05 M, IC50(OC252) 1.87e-06 ± 7e-08 M, Hill coefficient(OC252) 1.97 ± 0.1, concentration(Mg2+) 0.0005 M, concentration(Fructose 1,6-bisphosphate) 2e-05 M
  forward direction; inhibited by OC252; cofactor Mg2+; rate law Uncompetitive with substrate inhibition; recombinant; pH 7.5, 22 °C; Km(Fructose 1,6-bisphosphate) 2.16e-06 ± 8e-08 M, concentration(Fructose 1,6-bisphosphate) 1e-06 to 2e-05 M, concentration(OC252) 0 to 2e-05 M, Ki(OC252) 7.6e-06 ± 1e-06 M, concentration(Mg2+) 0.005 M, Ki(OC252) 2.5e-11 ± 2e-12 M^2
Thermotoga maritima: fructose-bisphosphatase (EC 3.1.3.11).
  forward direction; pH 8, 95 °C; kcat 268 ± 6 s^-1
Vigna radiata: fructose-bisphosphatase (EC 3.1.3.11), A0A5B9GD00. Source: Cloning, purification and characterisation of cytosolic fructose-1,6-bisphosphatase from mung bean (Vigna radiata) (PMID 33444888).
  forward direction; cofactor Mg2+; recombinant; pH 7.5, 22 °C; Km(Mg2+) 0.00607 M, concentration(Fructose 1,6-bisphosphate) 5e-05 M, specific enz. activity 6.1e-05 mol s^-1 g^-1, concentration(Mg2+) 0 to 0.02 M, concentration(unknown compound) 0.0015 mg/ml
  forward direction; cofactor Mn2+; recombinant; pH 7.5, 22 °C; specific enz. activity 0.0002312 mol s^-1 g^-1, concentration(Fructose 1,6-bisphosphate) 5e-05 M, Km(Mn2+) 0.00172 M, concentration(unknown compound) 0.0015 mg/ml, concentration(Mn2+) 0 to 0.007 M
  forward direction; cofactor Mg2+; rate law Hill Cooperativity; recombinant; pH 7.5, 22 °C; S_half(Fructose 1,6-bisphosphate) 7.96e-06 ± 1.18e-06 M, kcat/S_half(Fructose 1,6-bisphosphate) 1.09e-06 M s^-1, concentration(unknown compound) 0.0015 mg/ml, concentration(Mg2+) 0.01 M, Hill coefficient(Fructose 1,6-bisphosphate) 3.19, kcat 8.65 ± 1.52 s^-1, concentration(Fructose 1,6-bisphosphate) 0 to 3e-05 M
  forward direction; inhibited by AMP; cofactor Mg2+; rate law Hill cooperative inhibition; recombinant; pH 7.5, 22 °C; concentration(Mg2+) 0.01 M, Hill coefficient(AMP) 0.91, concentration(Fructose 1,6-bisphosphate) 0 to 3e-05 M, Ki(AMP) 0.0001111 ± 8.67e-06 M, concentration(unknown compound) 0.0015 mg/ml, concentration(AMP) 0 to 0.003 M
  forward direction; cofactor Mg2+
  forward direction; inhibited by AMP; cofactor Mg2+

Reaction: H2O + Fructose 1,6-bisphosphate <-> Phosphate + Fructose 6-phosphate (SABIO-RK)